LE 540
Rattus norvegicus, Comparative Toxicogenomics Database, MeSH C104183

Interactions in context:
- LE 540 inhibits the reaction [Re 80 inhibits the reaction [dinitrophenyl-human serum albumin conjugate results in increased expression of IL4 protein]] (PMID 11233995)
- LE 540 inhibits the reaction [tamibarotene inhibits the reaction [dinitrophenyl-human serum albumin conjugate results in increased expression of IL4 protein]] (PMID 11233995)
- LE 540 inhibits the reaction [Tretinoin results in increased activity of SLC1A1 protein] (PMID 19450544)
